Kinetic measurements of one enzymatic reaction
Phanerochaete chrysosporium: lignin peroxidase (EC 1.11.1.14). Source: Mechanistic features of lignin peroxidase-catalyzed oxidation of substituted phenols and 1,2-dimethoxyarenes (PMID 12857756).
  forward direction; rate law Michaelis-Menten; pH 3.5; Km(3-Bromophenol) 0.0013 ± 0.0006 M, kcat 30 ± 5 s^-1, concentration(unknown compound) 2e-07 M, concentration(H2O2) 0.0003 M, concentration(3-Bromophenol) 0 to 0.002 M

Reaction: H2O2 + 3-Bromophenol <-> 2 H2O + Oxidized donor (SABIO-RK)
MetaNetX Reaction: MNXR133095